A KEGG ortholog group

## Pathways
- Oxidative phosphorylation (map00190)
- Metabolic pathways (map01100)
- Platinum drug resistance (map01524)
- Two-component system (map02020)
- p53 signaling pathway (map04115)
- Apoptosis (map04210)
- Apoptosis - fly (map04214)
- Apoptosis - multiple species (map04215)
- Non-alcoholic fatty liver disease (map04932)
- Alzheimer disease (map05010)
- Parkinson disease (map05012)
- Amyotrophic lateral sclerosis (map05014)
- Huntington disease (map05016)
- Spinocerebellar ataxia (map05017)
- Prion disease (map05020)
- Pathways of neurodegeneration - multiple diseases (map05022)
- Pathogenic Escherichia coli infection (map05130)
- Shigellosis (map05131)
- Salmonella infection (map05132)
- Legionellosis (map05134)
- Toxoplasmosis (map05145)
- Tuberculosis (map05152)
- Hepatitis C (map05160)
- Hepatitis B (map05161)
- Measles (map05162)
- Human cytomegalovirus infection (map05163)
- Influenza A (map05164)
- Kaposi sarcoma-associated herpesvirus infection (map05167)
- Herpes simplex virus 1 infection (map05168)
- Epstein-Barr virus infection (map05169)
- Human immunodeficiency virus 1 infection (map05170)
- Pathways in cancer (map05200)
- Colorectal cancer (map05210)
- Small cell lung cancer (map05222)
- Viral myocarditis (map05416)
- Lipid and atherosclerosis (map05417)

## Diseases
- Thrombocytopenia (THC) (H00978)

Name of this ortholog: cytochrome c
KEGG ortholog K08738
Symbol: CYC

## Genes in model organisms
- Homo sapiens (human): CYCS
- Mus musculus (house mouse): Cycs, Cyct
- Drosophila melanogaster (fruit fly): Cyt-c-d, Cyt-c-p
- Caenorhabditis elegans (nematode): cyc-2.1, cyc-2.2
- Saccharomyces cerevisiae (budding yeast): CYC7, CYC1
- Arabidopsis thaliana (thale cress): CYTC-1, CYTC-2
- Rattus norvegicus (rat): Cycs-ps9, 120099910, Cycs, Cyct, Cycsl3, Cycsl1, Cycsl2
- Danio rerio (zebrafish): cycsb
- Schizosaccharomyces pombe (fission yeast): cyc1
- Oryza sativa japonica (Japanese rice): 107278135, 4324880, CC-1
- Pseudomonas aeruginosa PAO1: nirM

## Cross-references
- COG: COG3474
- TC: 3.D.4.6

## References
- Evans MJ and Scarpulla RC. The human somatic cytochrome c gene: two classes of processed pseudogenes demarcate a period of rapid molecular evolution. Proc Natl Acad Sci U S A 85:9625-9 (1988) PMID:2849112
- Ruiz-Vela A et al. Nuclear Apaf-1 and cytochrome c redistribution following stress-induced apoptosis. FEBS Lett 517:133-8 (2002) doi:10.1016/S0014-5793(02)02607-8
